microRNA: hsa-miR-576-5p
Species: Homo sapiens
Database: DIANA-TarBase

Experimentally supported targets (43):
- ABCG1 (ATP binding cassette subfamily G member 1)
- B2M (beta-2-microglobulin)
- BCL10 (BCL10 immune signaling adaptor)
- BIRC3 (baculoviral IAP repeat containing 3)
- BROX (BRO1 domain and CAAX motif containing)
- CALM2 (calmodulin 2)
- CDC73 (cell division cycle 73)
- CDKN1A (cyclin dependent kinase inhibitor 1A)
- CLIC4 (CLIC family member 4)
- COXFA4 (cytochrome c oxidase associated subunit FA4)
- CREBL2 (cAMP responsive element binding protein like 2)
- DCAF10 (DDB1 and CUL4 associated factor 10)
- EDRF1 (erythroid differentiation regulatory factor 1)
- EIF4ENIF1 (eukaryotic translation initiation factor 4E nuclear import factor 1)
- EPS15 (epidermal growth factor receptor pathway substrate 15)
- FGL2 (fibrinogen like 2)
- GFPT1 (glutamine--fructose-6-phosphate transaminase 1)
- GNA13 (G protein subunit alpha 13)
- GNB1 (G protein subunit beta 1)
- GRPEL2 (GrpE like 2, mitochondrial)
- HLA-A (major histocompatibility complex, class I, A)
- IKBKB (inhibitor of nuclear factor kappa B kinase subunit beta)
- KDM3B (lysine demethylase 3B)
- LNPEP (leucyl and cystinyl aminopeptidase)
- LYN (LYN proto-oncogene, Src family tyrosine kinase)
- MKNK2 (MAPK interacting serine/threonine kinase 2)
- MOSPD2 (motile sperm domain containing 2)
- NAA25 (N-alpha-acetyltransferase 25, NatB auxiliary subunit)
- NDUFC2 (NADH:ubiquinone oxidoreductase subunit C2)
- OTULIN (OTU deubiquitinase with linear linkage specificity)
- PAK2 (p21 (RAC1) activated kinase 2)
- PELI1 (pellino E3 ubiquitin protein ligase 1)
- RALA (RAS like proto-oncogene A)
- RASSF5 (Ras association domain family member 5)
- RBAK (RB associated KRAB zinc finger)
- SARAF (store-operated calcium entry associated regulatory factor)
- SFMBT2 (Scm like with four mbt domains 2)
- SH3GL1 (SH3 domain containing GRB2 like 1, endophilin A2)
- TNFAIP3 (TNF alpha induced protein 3)
- TULP4 (TUB like protein 4)
- UTP23 (UTP23 small subunit processome component)
- VAMP3 (vesicle associated membrane protein 3)
- ZBTB33 (zinc finger and BTB domain containing 33)
